Diglucosyl-1,2 diisotetradecanoylglycerol (cpd15733) in ModelSEED biochemistry

formula C43H80O15, charge 0, mass 836.0

Formed in:
- UDP-glucose + Monoglucosyl-1,2 diisotetradecanoylglycerol <=> UDP + H+ + Diglucosyl-1,2 diisotetradecanoylglycerol (rxn10276)
Consumed in:
- 0.01816 phosphatidylethanolamine ditetradecanoyl + 0.07327 phosphatidylethanolamine dihexadecanoyl + 0.02483 phosphatidylethanolamine dioctadecanoyl + 0.005699 Phosphatidylglycerol ditetradecanoyl + 0.02308 Phosphatidylglycerol dihexadecanoyl + 0.007846 Phosphatidylglycerol dioctadecanoyl + 0.05369 Diisoheptadecanoylphosphatidylethanolamine + 0.1262 Dianteisoheptadecanoylphosphatidylethanolamine + 0.008684 Diisotetradecanoylphosphatidylethanolamine + 0.1459 Diisopentadecanoylphosphatidylethanolamine + 0.2473 Dianteisopentadecanoylphosphatidylethanolamine + 0.0341 Diisohexadecanoylphosphatidylethanolamine + 0.008709 Triglucosyl-1,2 dipalmitoylglycerol + 0.002095 Triglucosyl-1,2 dimyristoylglycerol + 0.003029 Triglucosyl-1,2 distearoylglycerol + 0.006468 Triglucosyl-1,2 diisoheptadecanoylglycerol + 0.0152 Triglucosyl-1,2 dianteisoheptadecanoylglycerol + 0.001002 Triglucosyl-1,2 diisotetradecanoylglycerol + 0.0171 Triglucosyl-1,2 diisopentadecanoylglycerol + 0.02897 Triglucosyl-1,2 dianteisopentadecanoylglycerol + 0.004053 Triglucosyl-1,2 diisohexadecanoylglycerol + 0.01694 Diisoheptadecanoylphosphatidylglycerol + 0.03982 Dianteisoheptadecanoylphosphatidylglycerol + 0.002726 Diisotetradecanoylphosphatidylglycerol + 0.04589 Diisopentadecanoylphosphatidylglycerol + 0.07776 Dianteisopentadecanoylphosphatidylglycerol + 0.01074 Diisohexadecanoylphosphatidylglycerol + 0.01447 Diglucosyl-1,2 dipalmitoylglycerol + 0.003517 Diglucosyl-1,2 dimyristoylglycerol + 0.004989 Diglucosyl-1,2 distearoylglycerol + 0.0107 Diglucosyl-1,2 diisoheptadecanoylglycerol + 0.02515 Diglucosyl-1,2 dianteisoheptadecanoylglycerol + 0.001682 Diglucosyl-1,2 diisotetradecanoylglycerol + 0.02855 Diglucosyl-1,2 diisopentadecanoylglycerol + 0.04838 Diglucosyl-1,2 dianteisopentadecanoylglycerol + 0.006735 Diglucosyl-1,2 diisohexadecanoylglycerol + 0.01119 Monoglucosyl-1,2 dipalmitoylglycerol + 0.00276 Monoglucosyl-1,2 dimyristoylglycerol + 0.003807 Monoglucosyl-1,2 distearoylglycerol + 0.008216 Monoglucosyl-1,2 diisoheptadecanoylglycerol + 0.01931 Monoglucosyl-1,2 dianteisoheptadecanoylglycerol + 0.00132 Monoglucosyl-1,2 diisotetradecanoylglycerol + 0.02224 Monoglucosyl-1,2 diisopentadecanoylglycerol + 0.03768 Monoglucosyl-1,2 dianteisopentadecanoylglycerol + 0.005208 Monoglucosyl-1,2 diisohexadecanoylglycerol + 0.002845 Palmitoyllysylphophatidylglycerol + 0.0006934 Myristoyllysylphophatidylglycerol + 0.0009777 Stearoyllysylphophatidylglycerol + 0.0021 Isoheptadecanoyllysylphophatidylglycerol + 0.004935 Anteisoheptadecanoyllysylphophatidylglycerol + 0.0003316 Isotetradecanoyllysylphophatidylglycerol + 0.005621 Isopentadecanoyllysylphophatidylglycerol + 0.009523 Anteisopentadecanoyllysylphophatidylglycerol + 0.001324 Isohexadecanoyllysylphophatidylglycerol + 0.0005977 Palmitoylcardiolipin (B. subtilis) + 0.0001484 Myristoylcardiolipin (B. subtilis) + 0.0002022 Stearoylcardiolipin (B. subtilis) + 0.0004375 Isoheptadecanoylcardiolipin (B. subtilis) + 0.001028 Anteisoheptadecanoylcardiolipin (B. subtilis) + 0.001192 Isopentadecanoylcardiolipin (B. subtilis) + 0.002019 Anteisopentadecanoylcardiolipin (B. subtilis) + 0.0002781 Isohexadecanoylcardiolipin (B. subtilis) <=> Lipid composition of B. subtilis (rxn10201)
- UDP-glucose + Diglucosyl-1,2 diisotetradecanoylglycerol <=> UDP + H+ + Triglucosyl-1,2 diisotetradecanoylglycerol (rxn10249)
- 24 CDPglycerol + Diglucosyl-1,2 diisotetradecanoylglycerol <=> 24 CMP + 24 H+ + Isotetradecanoyllipoteichoic acid (n=24), linked, unsubstituted (rxn10294, EC 2.7.8.12)
- 0.0115188 Phosphatidylglycerol ditetradecanoyl + 0.0466491 Phosphatidylglycerol dihexadecanoyl + 0.0158583 Phosphatidylglycerol dioctadecanoyl + 0.0176025 Triglucosyl-1,2 dipalmitoylglycerol + 0.00423439 Triglucosyl-1,2 dimyristoylglycerol + 0.00612218 Triglucosyl-1,2 distearoylglycerol + 0.0130731 Triglucosyl-1,2 diisoheptadecanoylglycerol + 0.0307221 Triglucosyl-1,2 dianteisoheptadecanoylglycerol + 0.00202523 Triglucosyl-1,2 diisotetradecanoylglycerol + 0.0345623 Triglucosyl-1,2 diisopentadecanoylglycerol + 0.0585539 Triglucosyl-1,2 dianteisopentadecanoylglycerol + 0.00819188 Triglucosyl-1,2 diisohexadecanoylglycerol + 0.0342389 Diisoheptadecanoylphosphatidylglycerol + 0.0804838 Dianteisoheptadecanoylphosphatidylglycerol + 0.00550976 Diisotetradecanoylphosphatidylglycerol + 0.0927524 Diisopentadecanoylphosphatidylglycerol + 0.157168 Dianteisopentadecanoylphosphatidylglycerol + 0.0217076 Diisohexadecanoylphosphatidylglycerol + 0.0292466 Diglucosyl-1,2 dipalmitoylglycerol + 0.00710852 Diglucosyl-1,2 dimyristoylglycerol + 0.0100837 Diglucosyl-1,2 distearoylglycerol + 0.0216267 Diglucosyl-1,2 diisoheptadecanoylglycerol + 0.0508329 Diglucosyl-1,2 dianteisoheptadecanoylglycerol + 0.00339964 Diglucosyl-1,2 diisotetradecanoylglycerol + 0.057705 Diglucosyl-1,2 diisopentadecanoylglycerol + 0.0977851 Diglucosyl-1,2 dianteisopentadecanoylglycerol + 0.0136127 Diglucosyl-1,2 diisohexadecanoylglycerol + 0.0226171 Monoglucosyl-1,2 dipalmitoylglycerol + 0.00557848 Monoglucosyl-1,2 dimyristoylglycerol + 0.00769467 Monoglucosyl-1,2 distearoylglycerol + 0.0166061 Monoglucosyl-1,2 diisoheptadecanoylglycerol + 0.0390292 Monoglucosyl-1,2 dianteisoheptadecanoylglycerol + 0.00266797 Monoglucosyl-1,2 diisotetradecanoylglycerol + 0.0449513 Monoglucosyl-1,2 diisopentadecanoylglycerol + 0.0761584 Monoglucosyl-1,2 dianteisopentadecanoylglycerol + 0.0105264 Monoglucosyl-1,2 diisohexadecanoylglycerol + 0.00575028 Palmitoyllysylphophatidylglycerol + 0.00140149 Myristoyllysylphophatidylglycerol + 0.00197612 Stearoyllysylphophatidylglycerol + 0.0042445 Isoheptadecanoyllysylphophatidylglycerol + 0.00997457 Anteisoheptadecanoyllysylphophatidylglycerol + 0.000670226 Isotetradecanoyllysylphophatidylglycerol + 0.0113611 Isopentadecanoyllysylphophatidylglycerol + 0.0192478 Anteisopentadecanoyllysylphophatidylglycerol + 0.00267606 Isohexadecanoyllysylphophatidylglycerol + 0.00120806 Palmitoylcardiolipin (B. subtilis) + 0.000299945 Myristoylcardiolipin (B. subtilis) + 0.000408685 Stearoylcardiolipin (B. subtilis) + 0.00088427 Isoheptadecanoylcardiolipin (B. subtilis) + 0.00207778 Anteisoheptadecanoylcardiolipin (B. subtilis) + 0.00240926 Isopentadecanoylcardiolipin (B. subtilis) + 0.00408078 Anteisopentadecanoylcardiolipin (B. subtilis) + 0.000562093 Isohexadecanoylcardiolipin (B. subtilis) <=> Lipid composition of B. subtilis (rxn13568)